WICH (WSTFISWI ATP-dependent chromatin-remodelling complex)
Signalling relations curated in SPIKE. Organism: Homo sapiens.

Complex with members: BAZ1B, SMARCA5